1,2-Dihydroxynaphthalene-6-sulfonate (cpd14915) in ModelSEED biochemistry

formula C10H7O5S, charge -1, mass 239.0; SMILES O=S(=O)([O-])c1ccc2c(O)c(O)ccc2c1; InChIKey BMLXRHYQPFZFNY-UHFFFAOYSA-M

KEGG C16196

Formed in:
- O2 + 2 H+ + 1,6-Naphthalenedisulfonic acid => Sulfite + 1,2-Dihydroxynaphthalene-6-sulfonate (rxn07496, EC 1.14.99.-)
- O2 + 2 H+ + 2,6-Naphthalenedisulfonic acid => Sulfite + 1,2-Dihydroxynaphthalene-6-sulfonate (rxn07497, EC 1.14.99.-)
- O2 + AH2 + 2,6-Naphthalenedisulfonic acid <=> Sulfite + A + 1,2-Dihydroxynaphthalene-6-sulfonate (rxn12014, EC 1.14.99.-)
Consumed in:
- O2 + 1,2-Dihydroxynaphthalene-6-sulfonate => H+ + (Z)-4-(2-Hydroxy-5-sulfonatophenyl)-2-oxo-3-butenoate (rxn07498, EC 1.13.11.-)